Possible Homo sapiens genes, matched automatically to the figure's text: MIR28, APC, LRP5, DKK1, NLK, BCL2

Caption: Wnt/ ‐catenin SPN model shows that the Wnt signal keep GSK off and ‐catenin translocate to nucleus to activate the Bcl2 gene by Tcf/lef. The PP1 and PP2A phosphatases in blue colour places are used as positive regulators to recover the pathway from disease state by inhibition of the GSK and Ck1 (its high transition rate leads the pathway to pathology)
Paper: Petri Net modelling approach for analysing the behaviour of  Wnt/    ‐catenin  and  Wnt/  Ca2+  signalling pathways in arrhythmogenic right ventricular cardiomyopathy. Nazia Azim, et al. IET Syst Biol. 2020 Dec;14(6):350-367. PMC8687399, F8
Pathway figure: Petri Net modelling approach for analysing the behaviour of  Wnt/    ‐catenin  and  Wnt/  Ca2+  signalling pathways in arrhythmogenic right ventricular cardiomyopathy
